A KEGG ortholog group

Reactions catalysed
4-Hydroxybutanoic acid + NAD+ <=> Succinate semialdehyde + NADH + H+ (R01644)

Pathways
Butanoate metabolism (map00650)
Metabolic pathways (map01100)
Carbon metabolism (map01200)

Functional classification
Enzymes > 1. Oxidoreductases > 1.1  Acting on the CH-OH group of donors > 1.1.1  With NAD+ or NADP+ as acceptor > 1.1.1.61  this ortholog

The ortholog described above: 4-hydroxybutyrate dehydrogenase
KEGG ortholog K00043
Symbol: gbd
EC: 1.1.1.61

Cross-references
COG: COG1454
GO: 0047577

References
Valentin HE et al. Metabolic pathway for biosynthesis of poly(3-hydroxybutyrate-co-4-hydroxybutyrate) from 4-hydroxybutyrate by Alcaligenes eutrophus. Eur J Biochem 227:43-60 (1995) PMID:7851418
